APRT deficiency
KEGG variant 353v1, Homo sapiens
Type: 
Gene: APRT  adenine phosphoribosyltransferase

## Variations
* mutations; OmimVar: 102600

## Networks
* Purine salvage pathway (nt06027)

## Diseases
* Adenine phosphoribosyltransferase deficiency (H00195)

## References
* Hidaka Y et al. Human adenine phosphoribosyltransferase. Identification of allelic mutations at the nucleotide level as a cause of complete deficiency of the enzyme. J Clin Invest 80:1409-15 (1987) PMID:3680503
